SBML model, repository sybila/biodivine-boolean-models: Mammalian Cell Cycle

Publication: PMID 19118495

BACKGROUND: In breast cancer, overexpression of the transmembrane tyrosine kinase ERBB2 is an adverse prognostic marker, and occurs in almost 30% of the patients. For therapeutic intervention, ERBB2 is targeted by monoclonal antibody trastuzumab in adjuvant settings; however, de novo resistance to this antibody is still a serious issue, requiring the identification of additional targets to overcome resistance. In this study, we have combined computational simulations, experimental testing of simulation results, and finally reverse engineering of a protein interaction network to define potential therapeutic strategies for de novo trastuzumab resistant breast cancer. RESULTS: First, we employed Boolean logic to model regulatory interactions and simulated single and multiple protein loss-of-functions. Then, our simulation results were tested experimentally by producing single and double knockdowns of the network components and measuring their effects on G1/S transition during cell cycle progression. Combinatorial targeting of ERBB2 and EGFR did not affect the response to trastuzumab in de novo resistant cells, which might be due to decoupling of receptor activation and cell cycle progression. Furthermore, examination of c-MYC in resistant as well as in sensitive cell lines, using a specific chemical inhibitor of c-MYC (alone or in combination with trastuzumab), demonstrated that both trastuzumab sensitive and resistant cells responded to c-MYC perturbation. CONCLUSION: In this study, we connected ERBB signaling with G1/S transition of the cell cycle via two major cell signaling pathways and two key transcription factors, to model an interaction network that allows for the identification of novel targets in the treatment of trastuzumab resistant breast cancer. Applying this new strategy, we found that, in contrast to trastuzumab sensitive breast cancer cells, combinatorial targeting of ERBB receptors or of key signaling intermediates does not have potential for treatment of de novo trastuzumab resistant cells. Instead, c-MYC was identified as a novel potential target protein in breast cancer cells.

Compartments: extracellular; cytosol

Species
- EGF [extracellular]: symbol S_3; fixed. Epidermal growth factor UniProt ID: P01133 Gene Name: EGF Gene ID: 1950
- Akt1 [cytosol]: symbol S_1; initial 0; levels 0-1. v-akt murine thymoma viral oncogene homolog 1 [Homo sapiens(human)]
- ErbB2_3 [cytosol]: symbol S_2; initial 0; levels 0-1. Heterodimer composed of ErbB1-and ErbB2-receptor: Receptor tyrosine-p
- ErbB1_3 [cytosol]: symbol S_4; initial 0; levels 0-1. Heterodimer composed of ErbB1-and ErbB3-receptor: Epidermal growth factor receptor UniProt ID: P00533
- ErbB1 [cytosol]: symbol S_5; initial 0; levels 0-1. Epidermal growth factor receptor UniProt ID: P00533 Gene Name: EGFR
- CDK4 [cytosol]: symbol S_6; initial 0; levels 0-1. Cyclin-dependent kinase 4 [Homo sapiens(human)]
- ErbB2 [cytosol]: symbol S_7; initial 0; levels 0-1. v-erb-b2 erythroblastic leukemia viral oncogene homolog 2, neuro/glioblastoma derived oncogene homolog (avian)
- ErbB1_2 [cytosol]: symbol S_8; initial 0; levels 0-1. Heterodimer composed of ErbB1-and ErbB2-receptor: Epidermal growth factor receptor UniProt ID: P00533
- CycE1 [cytosol]: symbol S_9; initial 0; levels 0-1. Cyclin E1 [Homo sapiens (human)]
- ErbB3 [cytosol]: symbol S_10; initial 0; levels 0-1. v-erb-b2 erythroblastic leukemia viral oncogene homolog 3 (avian) Receptor tyrosine-protein kinase erbB-3
- CycD1 [cytosol]: symbol S_11; initial 0; levels 0-1. Cyclin D1 [Homo sapiens
- CDK6 [cytosol]: symbol S_12; initial 0; levels 0-1. cyclin-dependent kinase 6 [Homo sapiens (human)]
- CDK2 [cytosol]: symbol S_13; initial 0; levels 0-1. Cyclin-dependent kinase 2 [Homo sapiens(human)]
- p27 [cytosol]: symbol S_14; initial 0; levels 0-1. cyclin-dependent kinase inhibitor 2B (CDKN2B) UniProt Accession ID: P42772 cyclin-dependent kinase inhibitor 1A (CDKN1A) UniProt Accession ID: Q6FI05 cyclin-dependent kinase inhibitor 1B (CDKN1B) UniProt
- MEK1 [cytosol]: symbol S_15; initial 0; levels 0-1. Mitogen-activated protein kinase kinase 1 [Homo sapiens(human)]
- ERa [cytosol]: symbol S_16; initial 0; levels 0-1. Estrogen receptor 1 [Homo sapiens (human)]
- cMYC [cytosol]: symbol S_17; initial 0; levels 0-1. v-myc myelocytomatosis viral oncogene homolog UniProt ID: P01106
- pRB [cytosol]: symbol S_18; initial 0; levels 0-1. Retinoblastoma 1 [Homo sapiens(human)]
- IGF1R [cytosol]: symbol S_19; initial 0; levels 0-1. Insulin-like growth factor 1 receptor [Homo sapiens (human)]
- p21 [cytosol]: symbol S_20; initial 0; levels 0-1. Cyclin-dependent kinase inhibitor 1A (p21, Cip1) [Homo sapiens(human)]

Logical rules
- Akt1 [cytosol]: level 1 if S_2 = 1 or S_19 = 1 or S_8 = 1 or S_5 = 1 or S_4 = 1; otherwise 0
   inputs: ErbB1 [cytosol] (activates), ErbB2_3 [cytosol] (activates), IGF1R [cytosol] (activates), ErbB1_2 [cytosol] (activates), ErbB1_3 [cytosol] (activates)
- ErbB2_3 [cytosol]: level 1 if S_7 = 1 and S_10 = 1; otherwise 0
   inputs: ErbB3 [cytosol] (activates), ErbB2 [cytosol] (activates)
   ErbB2_3 is activated by ErbB2 and ErbB3 [1].
- ErbB1_3 [cytosol]: level 1 if S_5 = 1 and S_10 = 1; otherwise 0
   inputs: ErbB1 [cytosol] (activates), ErbB3 [cytosol] (activates)
   ErbB1 and ErbB3 are both required to activate ErbB1_3 [1].
- ErbB1 [cytosol]: level 1 if S_3 = 1; otherwise 0
   inputs: EGF [extracellular] (activates)
   ErbB1 is activated by EGF [1].
- CDK4 [cytosol]: level 1 if S_11 = 1 and not (S_14 = 1 or S_20 = 1); otherwise 0
   inputs: p21 [cytosol] (inhibits), p27 [cytosol] (inhibits), CycD1 [cytosol] (activates)
   CDK4 is activated by CycD1 and inhibited by p21 or p27. Both p21 and p27's negative activity s dominant over CycD1 [1].
- ErbB2 [cytosol]: level 1 if S_3 = 1; otherwise 0
   inputs: EGF [extracellular] (activates)
   EGF activates ErbB2 [1].
- ErbB1_2 [cytosol]: level 1 if S_5 = 1 and S_7 = 1; otherwise 0
   inputs: ErbB1 [cytosol] (activates), ErbB2 [cytosol] (activates)
   ErbB1 and ErbB2 are both required to activate ErbB1_2 [1].
- CycE1 [cytosol]: level 1 if S_17 = 1; otherwise 0
   inputs: cMYC [cytosol] (activates)
   cMYC activates CycE1 [1].
- ErbB3 [cytosol]: level 1 if S_3 = 1; otherwise 0
   inputs: EGF [extracellular] (activates)
   EGF activates ErbB3 [1].
- CycD1 [cytosol]: level 1 if S_1 = 1 and S_17 = 1 and S_16 = 1 or S_15 = 1 and S_16 = 1 and S_17 = 1; otherwise 0
   inputs: MEK1 [cytosol] (activates), ERa [cytosol] (activates), cMYC [cytosol] (activates), Akt1 [cytosol] (activates)
   ERa and cMYC are both required for activation of CycD1. In addition, either AKT1 or MEK1 are required to activate CycD1 [1].
- CDK6 [cytosol]: level 1 if S_11 = 1; otherwise 0
   inputs: CycD1 [cytosol] (activates)
   CDK6 is activated by CycD1 [1].
- CDK2 [cytosol]: level 1 if S_9 = 1 and not (S_20 = 1 or S_14 = 1); otherwise 0
   inputs: CycE1 [cytosol] (activates), p21 [cytosol] (inhibits), p27 [cytosol] (inhibits)
   CDK2 is activated by CycE1. CDK2 is inhibited by both p21 and p27 independently. Each inhibitor is sufficient for the repression of CDK2 activity [1].
- p27 [cytosol]: level 1 if S_16 = 1 and not (S_13 = 1 or S_6 = 1 or S_1 = 1 or S_17 = 1); otherwise 0
   inputs: ERa [cytosol] (activates), cMYC [cytosol] (inhibits), CDK2 [cytosol] (inhibits), CDK4 [cytosol] (inhibits), Akt1 [cytosol] (inhibits)
   ERa activates p27. Akt1, CDK2, CDK4, and cMYC are all inhibitors of p27 and each one is individually sufficient to inhibit ERa's activation of p27 [1].
- MEK1 [cytosol]: level 1 if S_2 = 1 or S_19 = 1 or S_5 = 1 or S_4 = 1 or S_8 = 1; otherwise 0
   inputs: ErbB1 [cytosol] (activates), ErbB2_3 [cytosol] (activates), ErbB1_2 [cytosol] (activates), IGF1R [cytosol] (activates), ErbB1_3 [cytosol] (activates)
   Mek1 can be activated by ErbB1, ErbB1_2, ErbB1_3, ErbB2_3, or IGF1R [1].
- ERa [cytosol]: level 1 if S_1 = 1 or S_15 = 1; otherwise 0
   inputs: MEK1 [cytosol] (activates), Akt1 [cytosol] (activates)
   Akt1 or Mek1 can each individually activate ERa [1].
- cMYC [cytosol]: level 1 if S_1 = 1 or S_16 = 1 or S_15 = 1; otherwise 0
   inputs: ERa [cytosol] (activates), MEK1 [cytosol] (activates), Akt1 [cytosol] (activates)
   AKT1 or ERa or MEK1 can each independently activate cMYC [1].
- pRB [cytosol]: level 1 if S_13 = 1 and S_6 = 1 and S_12 = 1 or S_6 = 1 and S_12 = 1; otherwise 0
   inputs: CDK2 [cytosol] (activates), CDK4 [cytosol] (activates), CDK6 [cytosol] (activates)
   The hyperphosphorylated form of pRB (represented as just pRB in this model) can be activated by the joint activity of CDK4 and CDK6 or alternately by the joint activity of CDK4, CDK6 and CDK2 [1].
- IGF1R [cytosol]: level 1 if S_1 = 1 and not (S_2 = 1) or S_16 = 1 and not (S_2 = 1); otherwise 0
   inputs: ERa [cytosol] (activates), ErbB2_3 [cytosol] (inhibits), Akt1 [cytosol] (activates)
   IGF1R can be activated by Akt1 or ERa. ErbB2_3 is an inhibitor of IGF1R and is dominant over both activators [1].
- p21 [cytosol]: level 1 if S_16 = 1 and not (S_6 = 1 or S_1 = 1 or S_17 = 1); otherwise 0
   inputs: ERa [cytosol] (activates), cMYC [cytosol] (inhibits), CDK4 [cytosol] (inhibits), Akt1 [cytosol] (inhibits)
   p21 is activated by ERa. Akt1, CDK4, and cMYC are all inhibitors of p21 and each are sufficient to suppress the activation of ER1 [1].